Organism: Homo sapiens
Source: DisGeNet, disease

Members (12):
- ABCA1, APOA2, APOA4, APOB, APOC3, APOE, CETP, LDLR, LIPC, LPL, PON1, PON2

Category: Hyperlipoproteinemia Type IIb